Reaction: cyclohexylamine (MNXM2010) + sulfate (MNXM58) = cyclohexylsulfamate (MNXM4542) + H2O (WATER)
Mass and charge balanced.
Compounds:
- cyclohexylamine (MNXM2010; chebi:42939), C6H14N, charge 1, SMILES [NH3+]C1CCCCC1
- sulfate (MNXM58; chebi:16189), O4S, charge -2, SMILES O=S(=O)([O-])[O-]
- cyclohexylsulfamate (MNXM4542; chebi:57592), C6H12NO3S, charge -1, SMILES O=S(=O)([O-])NC1CCCCC1
- H2O (WATER; mnx:WATER), H2O, charge 0, SMILES [H]O[H]

The same reaction in each source database:
- KEGG: Cyclohexylsulfamate + H2O <=> Cyclohexylamine + Sulfate
- MetaCyc: H2O + cyclohexylsulfamate = sulfate + cyclohexylamine
- Rhea: cyclohexylsulfamate + H2O = cyclohexylamine + sulfate
- ModelSEED: H2O + Cylamic acid = Sulfate + Cyclohexanamine

Names: cyclohexylsulfamate sulfohydrolase; Cyclohexylsulfamate sulfohydrolase; R02564; cyclamate sulfamatase; cyclamate sulfamidase; cyclamate sulfohydrolase; cyclohexylsulfamate sulfamidase
EC numbers: 3.10.1.2 (cyclamate sulfohydrolase)
Source identifiers: KEGG R02564, MetaCyc CYCLAMATE-SULFOHYDROLASE-RXN, Rhea 18481, ModelSEED rxn01866
MetaNetX MNXR107583
